One subsystem of iCW773R, a genome-scale metabolic model of Corynebacterium glutamicum ATCC 13032: 6 reactions and 6 genes.
The model file names no subsystems; reactions are grouped by the subsystem or pathway that their identifiers have in BiGG, VMH, KEGG or MetaCyc, so a group may be only a fragment of its pathway.

1. Carbamate kinase, EC 2.7.2.2
   ATP + CO2 + Ammonium ⇌ ADP + Carbamoyl phosphate + 2 H+  (cytosol)

2. NADH:flavorubredoxin oxidoreductase, EC 1.7.1.14
   H+ + Nicotinamide adenine dinucleotide - reduced + 2 Nitric oxide → H2O + Nitrous oxide + Nicotinamide adenine dinucleotide  (cytosol)
   Genes: CGL_RS13505 or CGL_RS00550

3. Nitrate reductase (Ubiquinol-8), EC 1.7.99.4
   Nitrate [extracellular space] + Ubiquinol-8 [cytosol] → H2O [extracellular space] + Nitrite [extracellular space] + Ubiquinone-8 [cytosol]
   Genes: narI and Cgl1187 and narH and CGL_RS05925

4. nitrite Reductase (Ubiquinole-8)
   2 H+ [extracellular space] + Nitrite [extracellular space] + 3 Ubiquinol-8 [cytosol] → 2 H2O [extracellular space] + Ammonium [extracellular space] + 3 Ubiquinone-8 [cytosol]

5. nitrite Reductase (Menaquinole-8)
   2 H+ [extracellular space] + 3 Menaquinol 8 [cytosol] + Nitrite [extracellular space] → 2 H2O [extracellular space] + 3 Menaquinone 8 [cytosol] + Ammonium [extracellular space]

6. Nitrate reductase (Menaquinol-8), EC 1.7.99.4
   Menaquinol 8 [cytosol] + Nitrate [extracellular space] → H2O [extracellular space] + Menaquinone 8 [cytosol] + Nitrite [extracellular space]
   Genes: narI and Cgl1187 and narH and CGL_RS05925

Genes: CGL_RS13505, CGL_RS00550, narI, Cgl1187, narH, CGL_RS05925

Subsystem: Nitrogen metabolism